# (+)-eremophilene synthase
KEGG ortholog K22979
Symbol: geoA
EC: 4.2.3.164

Functional classification
- KEGG Orthology (KO) > Not Included in Pathway or Brite > Unclassified: metabolism > Enzymes with EC numbers
- Enzymes > 4. Lyases > 4.2  Carbon-oxygen lyases > 4.2.3  Acting on phosphates > 4.2.3.164  (+)-eremophilene synthase

References
- Schifrin A et al. Characterization of the gene cluster CYP264B1-geoA from Sorangium cellulosum So ce56: biosynthesis of (+)-eremophilene and its hydroxylation. Chembiochem 16:337-44 (2015) PMID:25504914
